# adhesion G protein-coupled receptor B1
KEGG ortholog K04596
Symbol: ADGRB1, BAI1

## Pathways
- p53 signaling pathway (map04115)
- Efferocytosis (map04148)

## Functional classification
- KEGG Orthology (KO) > Brite Hierarchies > Protein families: metabolism > Peptidases and inhibitors
- KEGG Orthology (KO) > Brite Hierarchies > Protein families: genetic information processing > Membrane trafficking
- KEGG Orthology (KO) > Brite Hierarchies > Protein families: signaling and cellular processes > G protein-coupled receptors
- Peptidases and inhibitors > Mixed peptidases > Family P2
- Membrane trafficking > Endocytosis > Phagocytosis > Others
- G protein-coupled receptors > Adhesion receptor family > Brain-specific angiogenesis inhibitor (BAI)

## Genes in model organisms
- Homo sapiens (human): ADGRB1
- Mus musculus (house mouse): Adgrb1
- Rattus norvegicus (rat): Adgrb1
- Danio rerio (zebrafish): adgrb1a

## References
- Nishimori H et al. A novel brain-specific p53-target gene, BAI1, containing thrombospondin type 1 repeats inhibits experimental angiogenesis. Oncogene 15:2145-50 (1997) PMID:9393972
